DERA (Homo sapiens): relations recorded in KEGG
The pairs below are inferred automatically from reactions and complexes. Any citations are for those, not for the pair itself.

DERA catalyses a step that follows the step catalysed by ADH1A; ADH1B; ADH1C; ADH4; ADH5; ADH6; ADH7; AKR1A1; ALDH3A1; ALDH3A2; GAPDH.
DERA catalyses a step that precedes the step catalysed by ADH1A; ADH1B; ADH1C; ADH4; ADH5; ADH6; ADH7; AKR1A1; ALDH3A1; ALDH3A2; GAPDH [PMID 183598, 2793178, 3170585, 7144574, 10714828, 18910716 and 2 more].